Pathway figure: Complement system
Paper: Dual inhibition of complement and Toll-like receptors as a novel approach to treat inflammatory diseases—C3 or C5 emerge together with CD14 as promising targets. Andreas Barratt-Due, et al. J Leukoc Biol. 2017 Jan;101(1):193-204. PMC5166441, F1
Text mining of the figure suggests these Homo sapiens genes: CRP, FH, C4A, C2, C3, C4B, AR, C6, CD59, C7, C5AR2, C9

Caption: The complement system can be activated through 3 pathways (top), all converging to the cleavage of C3 to generate C3a and C3b (middle). The classic pathway (CP) is typically activated by antibodies, but also, pentraxins (PTX), including C-reactive protein (CRP), serum amyloid P component (SAP), and PTX3 can activate C1q. The lectin pathway (LP) is activated through recognition of carbohydrates by mannose-binding lectin (MBL), ficolins, and collectins. Furthermore, LP activation may be mediated through IgM antibodies, e.g., directed against damaged self-antigens. The alternative pathway (AP) is activated by foreign or damaged own cells, facilitated by the continuous spontaneous hydrolysis of C3. AP also has an important function in the complement system, providing an amplification loop that enhances C3 activation independent of which pathway is initially activated. This effect is mainly a result of properdin (FP), the only positive regulator in the complement system, which stabilizes the C3 convertase. Activation of C3 leads to formation of a C5 convertase, cleaving C5 into C5a and C5b. The anaphylatoxins C3a and C5a bind to the receptors C3aR, C5aR1, and C5aR2, leading to downstream production of inflammatory mediators (bottom). C5b initiates the formation of the TCC, which forms the membrane attack complex (MAC) if inserted into a membrane (bottom). This may lead to lysis of bacteria and cells or in sublytic doses to activation of cells. The cleavage and inactivation of C3b generate iC3b, bind to complement receptors 3 (CR3; CD11b/CD18) and 4 (CR4; CD11c/CD18), facilitating phagocytosis, oxidative burst, and downstream inflammation (right). The complement system is tightly regulated by soluble inhibitors (yellow), including C1 inhibitor (C1-INH), factor H (FH), factor I (FI), C4-binding protein (C4BP), anaphylatoxin inhibitor (AI) inactivating the anafylatoxins (e.g., C5a to C5adesArg), vitronectin (Vn), and clusterin (Cl), keeping the continuous low-grade activation in the fluid phase in check. Host cell membranes are equipped with a number of inhibitors to protect them against attack by complement (right), including membrane cofactor protein (MCP; CD46), CR1 (CD35), decay accelerating factor (DAF; CD55), controlling C4 and C3 activation, and CD59 protecting against final assembly of the C5b-9 complex. Some attractive targets for therapeutic inhibition are indicated with black arrowheads, e.g., specific CP activation by one of the C1qrs components, specific LP activation by MBL and MASP intervention, and specific AP activation by neutralizing factor D (FD), which will attenuate the amplification of the system induced by all initial activation mechanisms. The inhibition of C3 is the broadest possible strategy, whereas inhibition of C5 cleavage will clock both the inflammatory potent C5a fragment and formation of the inflammatory and lytic C5b-9 complex. Alternatively, C5a can be inhibited, preserving the C5b-9 pathway, or the anaphylatoxin receptors can be blocked to prevent signaling. In particular, the blocking of C5aR1 will attenuate inflammation, whereas the effect of blocking C3aR and C5aR2 receptors is to be studied in more detail, as they might have more anti-inflammatory effects.
